Organism: Mus musculus
Assembly: Heterooctamer

Components:
- Ddost (Dolichyl-diphosphooligosaccharide--protein glycosyltransferase 48 kDa subunit, UniProt O54734), 1 copy
- Tmem258 (Dolichyl-diphosphooligosaccharide--protein glycosyltransferase subunit TMEM258, UniProt P61166), 1 copy
- Dad1 (Dolichyl-diphosphooligosaccharide--protein glycosyltransferase subunit DAD1, UniProt P61804), 1 copy
- Stt3b (Dolichyl-diphosphooligosaccharide--protein glycosyltransferase subunit STT3B, UniProt Q3TDQ1), 1 copy
- Tusc3 (Dolichyl-diphosphooligosaccharide--protein glycosyltransferase subunit TUSC3, UniProt Q8BTV1), 1 copy
- Rpn1 (Dolichyl-diphosphooligosaccharide--protein glycosyltransferase subunit 1, UniProt Q91YQ5), 1 copy
- Ost4 (Dolichyl-diphosphooligosaccharide--protein glycosyltransferase subunit 4, UniProt Q99LX8), 1 copy
- Rpn2 (Dolichyl-diphosphooligosaccharide--protein glycosyltransferase subunit 2, UniProt Q9DBG6), 1 copy

EC: 2.4.99.18
Rhea reactions: RHEA:22980
Evidence: biological system reconstruction evidence based on inference from background scientific knowledge used in manual assertion (ECO:0005547)
References: PMID 31831667, PMID 27085638, PMID 32316603

Complex: Oligosaccharyltransferase complex B, TUSC3 variant
Complex Portal accession: CPX-8739
Also called: OST-B complex; STT3B Oligosaccharyltransferase complex; STT3B complex

Oligosaccharyl transferase (OST) complex that catalyzes the initial transfer of a defined glycan (Glc3Man9GlcNAc2 in eukaryotes) from the lipid carrier dolichol-pyrophosphate to an asparagine residue within an Asn-X-Ser/Thr consensus motif in nascent polypeptide chains, the first step in protein N-glycosylation. N-glycosylation occurs post-translocationally.

Gene Ontology: oligosaccharyl transferase activity (GO:0004576); protein N-linked glycosylation (GO:0006487); endoplasmic reticulum membrane (GO:0005789); oligosaccharyltransferase complex (GO:0008250)